High-throughput cluster 182
Organism: Saccharomyces cerevisiae S288C
Source: YHTP2008, clusters from affinity purification and mass spectrometry

Subunits:
1. CRM1
2. RNA1
3. TUB2

Related known complex: Tubulins